Organism: Dehalococcoides mccartyi (strain ATCC BAA-2266 / KCTC 15142 / 195) (Dehalococcoides ethenogenes (strain 195))

Sub-pathway: L-valine from pyruvate
Step 2 of 4: Ketol-acid reductoisomerase (NADP(+)), gene ilvC (DET0831), UniProt Q3Z891, EC 1.1.1.86
  (2R)-2,3-dihydroxy-3-methylbutanoate + NADP(+) = (2S)-2-acetolactate + NADPH + H(+) [RHEA:22068]
  (2R,3R)-2,3-dihydroxy-3-methylpentanoate + NADP(+) = (S)-2-ethyl-2-hydroxy-3-oxobutanoate + NADPH + H(+) [RHEA:13493]
  Cofactors: Mg(2+)
  Function: Involved in the biosynthesis of branched-chain amino acids (BCAA). Catalyzes an alkyl-migration followed by a ketol-acid reduction of (S)-2-acetolactate (S2AL) to yield (R)-2,3-dihydroxy-isovalerate. In the isomerase reaction, S2AL is rearranged via a Mg-dependent methyl migration to produce 3-hydroxy-3-methyl-2-ketobutyrate (HMKB). In the reductase reaction, this 2-ketoacid undergoes a metal-dependent reduction by NADPH to yield (R)-2,3-dihydroxy-isovalerate.
  Evidence for the pathway: by sequence model
Step 3 of 4: Dihydroxy-acid dehydratase, gene ilvD (DET0834), UniProt Q3Z888, EC 4.2.1.9
  (2R)-2,3-dihydroxy-3-methylbutanoate => 3-methyl-2-oxobutanoate + H2O [RHEA:24809]
  (2R,3R)-2,3-dihydroxy-3-methylpentanoate => (S)-3-methyl-2-oxopentanoate + H2O [RHEA:27694]
  Cofactors: [2Fe-2S] cluster, Mg(2+)
  Evidence for the pathway: by sequence model

Pathway: L-valine biosynthesis (amino-acid biosynthesis) in Dehalococcoides mccartyi (strain ATCC BAA-2266 / KCTC 15142 / 195) (Dehalococcoides ethenogenes (strain 195)).
